Organism: Homo sapiens

Receptors in cell-cell communication lists:
ADORA1 (Adenosine receptor A1): listed by Cellinker (via LIANA), LIANA consensus
ADORA2A (Adenosine receptor A2a): listed by Cellinker (via LIANA), LIANA consensus
ADORA2B (Adenosine receptor A2b): listed by Cellinker (via LIANA), LIANA consensus
ADORA3 (Adenosine receptor A3): listed by Cellinker (via LIANA), LIANA consensus

Ligand: ADO
Protein name: 2-aminoethanethiol dioxygenase